Chitin degradation in Escherichia fergusonii (strain ATCC 35469 / DSM 13698 / CCUG 18766 / IAM 14443 / JCM 21226 / LMG 7866 / NBRC 102419 / NCTC 12128 / CDC 0568-73)

Class: Glycan degradation

Member: Chitooligosaccharide deacetylase, gene chbG (EFER_1334), UniProt B7LQ59, EC 3.5.1.105
  N,N'-diacetylchitobiose + H2O = N-acetyl-beta-D-glucosaminyl-(1->4)-D-glucosamine + acetate [RHEA:27469]
  diacetylchitobiose-6'-phosphate + H2O = N'-monoacetylchitobiose-6'-phosphate + acetate [RHEA:35083]
  Cofactors: Mg(2+)
  Location: Cytoplasm
  Function: Involved in the degradation of chitin. ChbG is essential for growth on the acetylated chitooligosaccharides chitobiose and chitotriose but is dispensable for growth on cellobiose and chitosan dimer, the deacetylated form of chitobiose. Deacetylation of chitobiose-6-P and chitotriose-6-P is necessary for both the activation of the chb promoter by the regulatory protein ChbR and the hydrolysis of phosphorylated beta-glucosides by the phospho-beta-glucosidase ChbF. Catalyzes the removal of only one acetyl group from chitobiose-6-P to yield monoacetylchitobiose-6-P, the inducer of ChbR and the substrate of ChbF.
  Evidence for the pathway: by sequence model
